SSTR3 (Homo sapiens): relations recorded in Comparative Toxicogenomics Database

SSTR3 is affected by 2,3,7,8-tetrachlorodibenzodioxine [PMID 22298810, 22574217]; 3,3',5,5'-tetrabromobisphenol A [PMID 33476716]; 4,4'-sulfonyldiphenol [PMID 33476716]; Mercury [PMID 19937285]; N-methyl-4-phenylpyridinium [PMID 24810058]; aristolochic acid A [PMID 33212167]; benzo[a]pyrene [PMID 27901495]; bisphenol A [PMID 16162846, 31601247, 33476716]; cadmium atom [PMID 35301059]; disodium selenite [PMID 18175754]; ethylparaben [PMID 37690743]; pasireotide; somatostatin [PMID 18575731]; triclosan [PMID 30510588].